Relations of Homo sapiens PTPRJ in HumanCyc, through Pathway Commons
The pairs below are inferred automatically from reactions and complexes. Any citations are for those, not for the pair itself.

PTPRJ catalyses a step that precedes the step catalysed by SELENOO [PMID 30270044]; TPST1 [PMID 9501187]; TPST2.